Pathway figure: Proposed biosynthetic pathway of stenothricin
Paper: MS/MS-based networking and peptidogenomics guided genome mining revealed the stenothricin gene cluster in Streptomyces roseosporus. Wei-Ting Liu, et al. J Antibiot (Tokyo). ;67(1):99-104. PMC3919142, Scheme 1
Automatic matches of the figure's words to Homo sapiens gene names (unchecked): THRB, MET, TOX, THRA, CYS1, FBXW11

Caption: Proposed biosynthetic pathway of stenothricin. A full color version of this scheme is available at The Journal of Antibiotics journal online.
